Pathway figure: Interferon-Beta Induces Distinct Gene Expression Response Patterns in Human Monocytes versus T cells
Paper: Interferon-Beta Induces Distinct Gene Expression Response Patterns in Human Monocytes versus T cells. Noa Henig, et al. PLoS One. 2013;8(4):e62366. PMC3633862, F6
Candidate Homo sapiens genes, from OCR of the figure and alias matching: TYK2, JAK1, STAT2, STAT1, IRF9, IFITM1, IFIT3, OAS1, MX1, PSMB8, IFI35, HMGB1, IFNG, TLR4, CDC42, RHO, RAC1, SP1, VCAM1

Caption: DEGs following IFN-β treatment were mapped to canonical pathways using IPA. A. monocytes (p = 1.4*10−2); B. T cells (p = 1.4*10−14); C. DEGs from monocytes were enriched in the canonical HMGB1 signaling pathway (p = 3.37*10−4). VSMC- vascular smooth endothelial cell. The HMGB1 pathway was not enriched in T cell DEGs. Green indicates down-regulation and red indicates up-regulation, with lower p-values represented by more intense colors. The known functions of the proteins included in the pathways are denoted in the symbol legend box. D. RT-PCR analyses for the genes HMGB1, IL1A and IL8 from the HMGB1 signaling pathway for monocytes and T cells (n = 6). The Y axis depicts the changes in RNA expression levels in response to IFN-β as fold change (2−ΔΔCT), *p-value<0.05 for the IFN-β response (Wilcoxon signed rank test). For the difference in fold change between monocytes and T cells, **p-value ≤0.01 (Mann Whitney test). Horizontal bars indicate median values for each column of data points.
